# DNA damage-regulated autophagy modulator protein 2
KEGG ortholog K21956
Symbol: DRAM2

## Genes in model organisms
Homo sapiens (human): DRAM2
Mus musculus (house mouse): Dram2
Drosophila melanogaster (fruit fly): CG4025
Caenorhabditis elegans (nematode): C33A11.2, F11E6.6
Rattus norvegicus (rat): Dram2
